Hyperphosphataemia-induced vascular calcification and NOX-mediated osteogenic differentiation
Hyperphosphataemia and NADPH Oxidase Regulation in Pathophysiological Processes: Implications for Oxidative Stress and Disease Progression. Marco Antonio Lacerda-Abreu, et al. Antioxidants (Basel). 2025 Apr;14(4). PMC12024410, F2

Hyperphosphataemia-induced vascular calcification and NOX-mediated osteogenic differentiation. (A) Rats fed on adenine develop kidney dysfunction due to the accumulation of 2,8-dihydroxyadenine (2,8-DHA) crystals, leading to hyperphosphataemia and hyperaemia. Elevated phosphate levels promote the transdifferentiation of VSMCs into an osteogenic phenotype, ultimately contributing to vascular calcification. (B) Increased Pi levels upregulate NOX and its subunit p22, leading to elevated ROS production. This oxidative stress activates the PI3K/Akt signalling pathway, which promotes the expression of osteogenic markers, driving vascular calcification. The arrows indicate stimulation

Possible Homo sapiens genes, matched automatically to the figure's text: DYNC1H1, CHP1, PHB2, PIK3CA, PIK3CB, PIK3CD, PIK3CG, PIK3R3, PIK3R4, PIK3R5, PIK3R6, PIK3R1, PIK3R2, AKT1, AKT2, AKT3
